Koduru2022 - Lactococcus lactis subsp. lactis IL1403 (BioModels MODEL2210190010): Starch and sucrose metabolism
Organism: Lactococcus lactis
30 reactions and 10 genes.

1. cellobiose glucohydrolase (CBGH)
   H2O + cellobiose → 2 D-Glucose  (cytoplasm)
   Genes: COBRAProtein682 [o] or COBRAProtein682 [o] or COBRAProtein682 [o] or COBRAProtein682 [o] or COBRAProtein682 [o] or COBRAProtein682 [o]

2. D-glucose 1-epimerase (DG1EP), EC 5.1.3.3
   D-Glucose (glc-D_c) ⇌ D-Glucose (B-glc-D_c)  (cytoplasm)
   Genes: COBRAProtein237 [L0029]

3. fructose 1 phosphate kinase (F1PK), EC 2.7.1.56
   ATP + D Fructose 1 phosphate → ADP + D Fructose 1 6 bisphosphate + H  (cytoplasm)
   Genes: COBRAProtein206 [L0032]

4. sucrose-phosphate phosphatase (SUPPSE), EC 3.1.3.24
   H2O + Sucrose 6 phosphate → Phosphate + Sucrose  (cytoplasm)

5. alpha glucoside glucohydrolase (SUCR), EC 3.2.1.26
   H2O + Sucrose → D_Fructose + D-Glucose  (cytoplasm)
   Genes: COBRAProtein336 [L128691]

6. maltose phosphorylase (MALP), EC 2.4.1.8
   Maltose + Phosphate ⇌ beta-D-Glucose 1-phosphate + D-Glucose  (cytoplasm)
   Genes: COBRAProtein682 [o] or COBRAProtein682 [o] or COBRAProtein682 [o]

7. 1,4-alpha-D-Glucan glucanohydrolase (AMY1), EC 3.2.1.1
   H2O + Starch ⇌ D-Glucose + strch1  (cytoplasm)
   Genes: COBRAProtein552 [L128692]

8. RXN0-5395
   H2O + 3-B-D-glycosylglucose ⇌ 2 D-Glucose  (cytoplasm)
   Genes: COBRAProtein682 [o] or COBRAProtein682 [o] or COBRAProtein682 [o] or COBRAProtein682 [o]

9. GLCNMLTHYD
   H2O + strch1 → D-Glucose + Maltose  (cytoplasm)
   Genes: COBRAProtein682 [o] or COBRAProtein682 [o]

10. alpha glucosidase (MALT), EC 3.2.1.20
   H2O + Maltose → 2 D-Glucose  (cytoplasm)
   Genes: COBRAProtein336 [L128691]

11. Sucrose glucosylmutase (ISOMALTULOSE-SYNTHASE-RXN)
   Sucrose ⇌ CPD-230  (cytoplasm)
   Genes: COBRAProtein682 [o] or COBRAProtein682 [o] or COBRAProtein682 [o] or COBRAProtein682 [o] or COBRAProtein682 [o]

12. Sucrose 6-phosphate fructohydrolase (FFSD), EC 3.2.1.26
   H2O + Sucrose 6 phosphate → D_Fructose + D Glucose 6 phosphate  (cytoplasm)
   Genes: COBRAProtein336 [L128691]

13. invertase, cytoplasmic (RAFH), EC 3.2.1.26
   H2O + Raffinose → D_Fructose + Melibiose  (cytoplasm)
   Genes: COBRAProtein336 [L128691]

14. trehalose 6 phosphate hydrolase (TRE6PH), EC 3.2.1.93
   H2O + alpha alpha Trehalose 6 phosphate → D Glucose 6 phosphate + D-Glucose  (cytoplasm)
   Genes: COBRAProtein511 [L128693]

15. alpha,alpha-trehalase (TREH), EC 3.2.1.28
   H2O + Trehalose → 2 D-Glucose  (cytoplasm)
   Genes: COBRAProtein558 [L40973]

16. exo alpha-glucosidase (MALTe), EC 3.2.1.20
   H2O + Maltose → 2 D-Glucose  (extracellular)
   Genes: COBRAProtein511 [L128693]

17. oligo-1,6-glucosidase (strch2 ->strch3), extracellular (O16G2lu), EC 3.2.1.10
   H2O + Starch, structure 2 (1,6-{2[1,4-Glc], [1,4-Glc]}) → D-Glucose + Maltose  (cytoplasm)
   Genes: COBRAProtein682 [o] or COBRAProtein682 [o] or COBRAProtein682 [o] or COBRAProtein682 [o] or COBRAProtein682 [o]

18. exo alfa-1,4-glucosidase or trehalase (TREHe), EC 3.2.1.28
   H2O + Trehalose → 2 D-Glucose  (extracellular)
   Genes: COBRAProtein511 [L128693]

19. 1 4 alpha glucan branching enzyme (GBEZ)
   14glun → H2O + glygn1  (cytoplasm)
   Genes: COBRAProtein682 [o] or COBRAProtein682 [o] or COBRAProtein682 [o] or COBRAProtein682 [o] or COBRAProtein682 [o] or COBRAProtein682 [o]

20. glycogen phosphorylase (GLCP), EC 2.4.1.1
   Phosphate + glygn1 → D Glucose 1 phosphate  (cytoplasm)
   Genes: COBRAProtein682 [o]

21. glucose 1 phosphate adenylyltransferase (GLGC), EC 2.7.7.27
   ATP + D Glucose 1 phosphate + H → ADPglucose + Diphosphate  (cytoplasm)
   Genes: COBRAProtein254 [L95975] and COBRAProtein255 [L97131]

22. glycogen synthase ADPGlc (GLCS1), EC 2.4.1.21
   ADPglucose → ADP + Glycogen + H  (cytoplasm)
   Genes: COBRAProtein253 [L98347]

23. 1,4-alpha-glucan branching enzyme (glygn1 -> glygn2) (GLBRAN)
   glygn1 → glygn2  (cytoplasm)
   Genes: COBRAProtein682 [o] or COBRAProtein682 [o] or COBRAProtein682 [o] or COBRAProtein682 [o] or COBRAProtein682 [o] or COBRAProtein682 [o]

24. Trehalose-phosphatase (TRE6PP), EC 3.1.3.12
   Phosphate + alpha alpha Trehalose 6 phosphate ⇌ glc-D-6-P + CPD-448  (cytoplasm)
   Genes: COBRAProtein682 [o] or COBRAProtein682 [o] or COBRAProtein682 [o]

25. N,N'-diacetylchitobiose synthase (RXN-12554)
   Chtn c + H2O → chtbs  (cytoplasm)
   Genes: COBRAProtein682 [o] or COBRAProtein682 [o] or COBRAProtein682 [o] or COBRAProtein682 [o]

26. levan hydrolase (RXN-12220)
   H2O + levan → D_Fructose + Sucrose  (cytoplasm)
   Genes: COBRAProtein682 [o] or COBRAProtein682 [o] or COBRAProtein682 [o] or COBRAProtein682 [o]

27. O16G1lu
   H2O + glygn4 → D-Glucose + glygn5  (cytoplasm)
   Genes: COBRAProtein682 [o] or COBRAProtein682 [o] or COBRAProtein682 [o] or COBRAProtein682 [o] or COBRAProtein682 [o]

28. GNGH
   X + 3 H2O → 4 D-Glucose  (cytoplasm)
   Genes: COBRAProtein682 [o] or COBRAProtein682 [o] or COBRAProtein682 [o] or COBRAProtein682 [o] or COBRAProtein682 [o] or COBRAProtein682 [o]

29. cyclodextrinase (CYCLOMALTODEXTRINASE-RXN)
   H2O + cyclodextrins → maltodextrins  (cytoplasm)
   Genes: COBRAProtein682 [o] or COBRAProtein682 [o] or COBRAProtein682 [o] or COBRAProtein682 [o] or COBRAProtein682 [o]

30. maltodextrinase (RXN-12188)
   H2O + maltodextrins → D-Glucose + Maltose  (cytoplasm)
   Genes: COBRAProtein682 [o] or COBRAProtein682 [o] or COBRAProtein682 [o] or COBRAProtein682 [o]